Role of DHT- and EST-regulated proteins in energy metabolism
Stable Isotope Labeling with Amino Acids (SILAC)-Based Proteomics of Primary Human Kidney Cells Reveals a Novel Link between Male Sex Hormones and Impaired Energy Metabolism in Diabetic Kidney Disease. Sergi Clotet, et al. Mol Cell Proteomics. 2017 Mar;16(3):368-385. PMC5341000, F6

Role of DHT- and EST-regulated proteins in energy metabolism. The figure illustrates a simplification of several processes related to energy metabolism and mitochondrial compartment. Proteins that appeared to be up-regulated by DHT (orange), or both DHT and EST (blue) are also represented. GAD-3P, glyceraldehyde-3-phosphate; FFA, free fatty acids; HBP, hexosamine biosynthetic pathway; Gln, glutamine; Glu, glutamate; ROS, reactive oxygen species; α-KG, alpha-ketoglutarate; OAA, oxaloacetate.

Text mining of the figure suggests these Homo sapiens genes: CAD, GGH, GLS, TKT, GPI, GNPNAT1, HEXB, PARK7, SOD2, LETM1, MRPL40, RIPK1, ALDH1B1, PSAP, SUCLG2, PDHB, MDH2, HADHA, ECHS1, HADHB
Text mining of the figure suggests these Mus musculus genes: Cad, Ggh, Gls, Tkt, Gnpnat1, Hexb, Park7, Sod2, Letm1, Mrpl40, Ripk1, Aldh1b1, Psap, Suclg2, Pdhb, Mdh2, Hadha, Echs1, Hadhb
